Curated chemical-gene interactions, Comparative Toxicogenomics Database
Organism: Mus musculus

The compound results in increased expression of protein:
- Lig3, Lig4, Parp1, Polb, Top2b, Xrcc1, Xrcc4 (PMID 22181980)
- Myod1, Myog (PMID 31706954)

The compound results in increased expression of mRNA:
- Lig3, Lig4, Parp1, Polb, Top2b, Xrcc1, Xrcc4 (PMID 22181980)

The compound results in decreased expression of protein:
- Cyb5a, Cyp1a2, Cyp2e1 (PMID 19370779)

The compound results in decreased expression of mRNA:
- Cyp1a2, Cyp2e1 (PMID 19370779)

The compound results in increased phosphorylation of protein:
- Akt1 (PMID 31706954)

Interactions in context:
- the compound inhibits the reaction [Tetrachlorodibenzodioxin binds to AHR protein] (PMID 11853182)
- the compound inhibits the reaction [Tetrachlorodibenzodioxin results in increased activity of AHR protein] (PMID 17077530)
- the compound inhibits the reaction [Sodium Glutamate results in decreased phosphorylation of AKT1 protein] (PMID 29679905)
- the compound inhibits the reaction [arsenite results in decreased expression of CAT protein] (PMID 20096321)
- the compound inhibits the reaction [Sodium Glutamate results in decreased activity of CAT protein] (PMID 29679905)
- the compound inhibits the reaction [Tetrachlorodibenzodioxin results in increased activity of CYP1A1 protein] (PMID 17077530)
- the compound inhibits the reaction [Tetrachlorodibenzodioxin results in increased expression of CYP1A1 protein] (PMID 17077530)
- [Sodium Glutamate co-treated with the compound] affects the expression of CYP1A2 mRNA (PMID 25663641)
- [Sodium Glutamate co-treated with the compound] affects the expression of CYP2A5 mRNA (PMID 25663641)
- [Sodium Glutamate co-treated with the compound] affects the expression of CYP2B10 mRNA (PMID 25663641)
- [Sodium Glutamate co-treated with the compound] affects the expression of CYP2C9 mRNA (PMID 25663641)
- [Sodium Glutamate co-treated with the compound] affects the expression of CYP2D22 mRNA (PMID 25663641)
- [Sodium Glutamate co-treated with the compound] affects the expression of CYP2E1 mRNA (PMID 25663641)
- [Sodium Glutamate co-treated with the compound] affects the expression of CYP3A11 mRNA (PMID 25663641)
- [Sodium Glutamate co-treated with the compound] affects the expression of CYP3A13 mRNA (PMID 25663641)
- the compound inhibits the reaction [Dexamethasone results in increased expression of FBXO32 protein] (PMID 31706954)
- the compound inhibits the reaction [arsenite results in decreased expression of GSR protein] (PMID 20096321)
- the compound inhibits the reaction [Sodium Glutamate results in decreased activity of GSR protein] (PMID 29679905)
- the compound inhibits the reaction [Sodium Glutamate results in decreased expression of HMOX1 mRNA] (PMID 29679905)
- the compound inhibits the reaction [Sodium Glutamate results in decreased expression of HMOX1 protein] (PMID 29679905)
- [Sodium Glutamate co-treated with the compound] affects the expression of INS1 protein (PMID 25663641)
- [Sodium Glutamate co-treated with the compound] affects the expression of LEP protein (PMID 25663641)
- the compound inhibits the reaction [Sodium Glutamate results in decreased expression of NFE2L2 mRNA] (PMID 29679905)
- the compound inhibits the reaction [Sodium Glutamate results in decreased expression of NFE2L2 protein] (PMID 29679905)
- the compound inhibits the reaction [Sodium Glutamate results in decreased expression of NQO1 mRNA] (PMID 29679905)
- the compound inhibits the reaction [Sodium Glutamate results in decreased expression of SLC2A4 protein] (PMID 29679905)

Effects on cell and tissue processes:
- the compound results in decreased cellular metabolic process, in Myoblasts, Cell Line (PMID 31706954)
- the compound inhibits the reaction [Sodium Glutamate results in increased cholesterol biosynthetic process], in Serum (PMID 29679905)
- [Sodium Glutamate co-treated with the compound] affects glucuronosyltransferase activity, in Intestine, Small (PMID 25663641)
- the compound inhibits the reaction [Sodium Glutamate results in decreased glutathione peroxidase activity], in Muscle, Skeletal (PMID 29679905)
- the compound inhibits the reaction [[Sodium Glutamate results in increased lipid catabolic process] which results in increased abundance of Malondialdehyde], in Muscle, Skeletal (PMID 29679905)
- the compound inhibits the reaction [Dexamethasone results in increased muscle atrophy], in Muscle Fibers, Skeletal, Cell Line (PMID 31706954)
- the compound results in increased myoblast differentiation, in Myoblasts, Cell Line (PMID 31706954)
- the compound inhibits the reaction [4-(N-methyl-N-nitrosamino)-1-(3-pyridyl)-1-butanone results in increased positive regulation of cell population proliferation] (PMID 9659588)
- the compound inhibits the reaction [Sodium Glutamate results in increased protein oxidation], in Muscle, Skeletal (PMID 29679905)
- the compound inhibits the reaction [Sodium Glutamate results in increased reactive oxygen species biosynthetic process], in Muscle, Skeletal (PMID 29679905)
- the compound inhibits the reaction [Sodium Glutamate results in decreased superoxide dismutase activity], in Muscle, Skeletal (PMID 29679905)
- the compound inhibits the reaction [Sodium Glutamate results in increased triglyceride biosynthetic process], in Serum (PMID 29679905)
- the compound results in increased unidimensional cell growth, in Myoblasts, Cell Line (PMID 31706954)

Compound: Tea (MeSH D013662)
